Peptidoglycan biosynthesis in Roseiflexus sp. (strain RS-1)

Class: Cell wall biogenesis

Member: UDP-N-acetylmuramate--L-alanine ligase, gene murC (RoseRS_3788), UniProt A5UZT9, EC 6.3.2.8
  UDP-N-acetyl-alpha-D-muramate + L-alanine + ATP = UDP-N-acetyl-alpha-D-muramoyl-L-alanine + ADP + phosphate + H(+) [RHEA:23372]
  Location: Cytoplasm
  Function: Cell wall formation.
  Evidence for the pathway: by sequence model
Member: UDP-N-acetylmuramoylalanine--D-glutamate ligase, gene murD (RoseRS_3783), UniProt A5UZT4, EC 6.3.2.9
  UDP-N-acetyl-alpha-D-muramoyl-L-alanine + D-glutamate + ATP = UDP-N-acetyl-alpha-D-muramoyl-L-alanyl-D-glutamate + ADP + phosphate + H(+) [RHEA:16429]
  Location: Cytoplasm
  Evidence for the pathway: by sequence model
Member: UDP-N-acetylmuramyl-tripeptide synthetase, gene murE (RoseRS_0794), UniProt A5URF5, EC 6.3.2.-
  Location: Cytoplasm
  Function: Catalyzes the addition of an amino acid to the nucleotide precursor UDP-N-acetylmuramoyl-L-alanyl-D-glutamate (UMAG) in the biosynthesis of bacterial cell-wall peptidoglycan.
  Evidence for the pathway: by sequence model
Member: UDP-N-acetylglucosamine--N-acetylmuramyl-(pentapeptide) pyrophosphoryl-undecaprenol N-acetylglucosamine transferase, gene murG (RoseRS_3786), UniProt A5UZT7, EC 2.4.1.227
  di-trans,octa-cis-undecaprenyl diphospho-N-acetyl-alpha-D-muramoyl-L-alanyl-D-glutamyl-meso-2,6-diaminopimeloyl-D-alanyl-D-alanine + UDP-N-acetyl-alpha-D-glucosamine = di-trans,octa-cis-undecaprenyl diphospho-[N-acetyl-alpha-D-glucosaminyl-(1->4)]-N-acetyl-alpha-D-muramoyl-L-alanyl-D-glutamyl-meso-2,6-diaminopimeloyl-D-alanyl-D-alanine + UDP + H(+) [RHEA:31227]
  Location: Cell membrane; Peripheral membrane protein; Cytoplasmic side
  Evidence for the pathway: by sequence model
Member: Glutamate racemase, gene murI (RoseRS_1521), UniProt A5UTG1, EC 5.1.1.3
  L-glutamate = D-glutamate [RHEA:12813]
  Evidence for the pathway: by sequence model
